N-acetyl-beta-D-galactosaminyl-(1->4)-N-acetyl-beta-D-glucosaminyl-[protein] (Homo sapiens): relations recorded in HumanCyc
Pathway Commons derived these pairs by rule from the database's reactions. Any PMIDs belong to those reactions, and may not test the pair.

N-acetyl-beta-D-galactosaminyl-(1->4)-N-acetyl-beta-D-glucosaminyl-[protein] is produced from N-acetyl-beta-D-glucosaminide; UDP-N-acetyl-alpha-D-galactosamine(2-).